Biotin biosynthesis in Streptomyces coelicolor (strain ATCC BAA-471 / A3(2) / M145)

Class: Cofactor biosynthesis

Sub-pathway: 7,8-diaminononanoate from 8-amino-7-oxononanoate (SAM route)
Step 1 of 1: Adenosylmethionine-8-amino-7-oxononanoate aminotransferase, gene bioA (SCO1245), UniProt Q9FCC2, EC 2.6.1.62
  (8S)-8-amino-7-oxononanoate + S-adenosyl-L-methionine = S-adenosyl-4-methylsulfanyl-2-oxobutanoate + (7R,8S)-7,8-diammoniononanoate [RHEA:16861]
  Cofactors: pyridoxal 5'-phosphate
  Location: Cytoplasm
  Evidence for the pathway: by sequence model

Sub-pathway: biotin from 7,8-diaminononanoate
Step 1 of 2: ATP-dependent dethiobiotin synthetase BioD, gene bioD (SCO1246), UniProt Q9FCC1, EC 6.3.3.3
  (7R,8S)-7,8-diammoniononanoate + CO2 + ATP = (4R,5S)-dethiobiotin + ADP + phosphate + 3 H(+) [RHEA:15805]
  Cofactors: Mg(2+)
  Location: Cytoplasm
  Function: Catalyzes a mechanistically unusual reaction, the ATP-dependent insertion of CO2 between the N7 and N8 nitrogen atoms of 7,8-diaminopelargonic acid (DAPA, also called 7,8-diammoniononanoate) to form a ureido ring.
  Evidence for the pathway: by sequence model
Step 2 of 2: Biotin synthase, gene bioB (SCO1244), UniProt Q9FCC3, EC 2.8.1.6
  (4R,5S)-dethiobiotin + (sulfur carrier)-SH + 2 reduced [2Fe-2S]-[ferredoxin] + 2 S-adenosyl-L-methionine = (sulfur carrier)-H + biotin + 2 5'-deoxyadenosine + 2 L-methionine + 2 oxidized [2Fe-2S]-[ferredoxin] [RHEA:22060]
  Cofactors: [4Fe-4S] cluster, [2Fe-2S] cluster
  Function: Catalyzes the conversion of dethiobiotin (DTB) to biotin by the insertion of a sulfur atom into dethiobiotin via a radical-based mechanism.
  Evidence for the pathway: by sequence model
